Regulated entity: PHB2
Type: protein
Organism: Homo sapiens
Identifier: Q99623
Protein name: Prohibitin-2

Curated causal relations that act on it:
1. AKT (protein family: AKT1, AKT2, AKT3) down-regulates PHB2 by binding.
  Evidence (PMID 15173318; Mus musculus): Akt binds prohibitin 2 and relieves its repression of myod and muscle differentiation
2. AKT1 (RAC-alpha serine/threonine-protein kinase) down-regulates PHB2 by binding.
  Evidence (PMID 15173318; Mus musculus): Akt binds prohibitin 2 and relieves its repression of myod and muscle differentiation
3. CAMK4 (Calcium/calmodulin-dependent protein kinase type IV) down-regulates PHB2 by phosphorylation at Ser91 (RARPRKIsSPTGSKD).
  Evidence (PMID 21689744; Homo sapiens, muscle): Here we show that calcium/calmodulin-dependent kinase iv (camk iv) specifically binds to the c terminus of phb2 and phosphorylates phb2 at serine 91. Camk iv effectively decreased phb2-mediated repression of mef2 activity through phosphorylation
4. PRKCA (Protein kinase C alpha type) down-regulates the activity of PHB2 by phosphorylation at Ser39 (VAYGVREsVFTVEGG).
  Evidence (PMID 28555617; Homo sapiens): PKCα phosphorylates PHB2-S39.